Candidate Homo sapiens genes, from OCR of the figure and alias matching: ABCA1, ABCG1, LCAT, APOB

Caption: LCAT functions potentially affecting the pathogenesis of cardiovascular disease. LCAT is considered an important driving force behind the RCT pathway, a process that describes the HDL-mediated removal of excess cholesterol from peripheral tissues, including macrophages in the arterial wall, and subsequent delivery to the liver for biliary excretion. Upon association of cholesterol with ndHDL particles, it is esterified by LCAT, leading to partitioning of the cholesterol esters into the core of the particle and conversion of the ndHDL into mature HDL3 or HDL2 particles. Upon esterification of cholesterol in HDL, LCAT maintains the gradient of free cholesterol between the cellular membrane and the surface of the HDL particle, which is thought to generate a continuous flow of cholesterol from the cell to lipoproteins and prevent the transfer of cholesterol back to the cell. In addition to its essential role in the first step of the RCT pathway, LCAT is suggested to enhance the delivery of cholesterol to the liver. Furthermore, LCAT directly or indirectly interferes with several other physiological processes that might affect the development of atherosclerosis, including HDL antioxidant function by hydrolyzing oxidized phospholipids in oxidized LDL (oxLDL), adrenal steroidogenesis, insulin sensitivity and protection against obesity, and platelet function.
Paper: Lecithin:cholesterol acyltransferase: old friend or foe in atherosclerosis?. Sandra Kunnen, et al. J Lipid Res. 2012 Sep;53(9):1783-1799. PMC3413220, F1
Pathway figure: LCAT functions potentially affecting the pathogenesis of cardiovascular disease
